EC 3.5.1.30: 5-aminopentanamidase

Reaction catalysed:
- 5-aminopentanamide + H2O = 5-aminopentanoate + NH4(+)
Other names: 5-aminovaleramidase
Comments:
- The enzyme from Pseudomonas putida also acts on 4-aminobutanamide and, more slowly, on 6-aminohexanamide.
Class: Hydrolases (EC 3.-.-.-) > Acting on carbon-nitrogen bonds, other than peptide bonds (EC 3.5.-.-) > In linear amides (EC 3.5.1.-)
Rhea reactions: 5-aminopentanamide + H2O = 5-aminopentanoate + NH4(+) (RHEA:15677)

Swiss-Prot proteins (2 in 2 organisms):
- Pseudomonas protegens (strain DSM 19095 / LMG 27888 / CFBP 6595 / CHA0): P55176
- Pseudomonas putida (strain ATCC 47054 / DSM 6125 / CFBP 8728 / NCIMB 11950 / KT2440): davA (Q88QV2)
